pik3c3, phosphatidylinositol 3-kinase, catalytic subunit type 3 (Danio rerio)
============================================================

Lipid-related gene in the LIPID MAPS Proteome Database (LMP011937). Gene ID 548346. UniProt Q502M1.

Synonyms: im:7147158; wu:fc13g06; wu:fz51e12; zgc:112016; zgc:113009
Catalytic Activity: ATP + 1-phosphatidyl-1D-myo-inositol = ADP + 1-phosphatidyl-1D-myo-inositol 3-phosphate.
Similarity: Belongs to the PI3/PI4-kinase family.
Similarity: Contains PI3K/PI4K domain.
Similarity: Contains PIK helical domain.
GO function: 1-phosphatidylinositol-3-kinase activity (IEA); ATP binding (IEA)
GO process: phosphatidylinositol-mediated signaling (IEA)
Domains: Armadillo-type fold; C2 domain; Phosphatidylinositol 3-/4-kinase, catalytic domain; Phosphatidylinositol 3-kinase, C2 domain; Phosphatidylinositol 3-kinase, Vps34 type; Phosphatidylinositol 3/4-kinase, conserved site; Phosphatidylinositol Kinase; Phosphoinositide 3-kinase, accessory (PIK) domain; Protein kinase-like domain